Global Amnesia
Organism: Homo sapiens
Source: DisGeNet, disease

Members (17):
APP, AVP, CSF2, GNAI1, GNAI3, GRP, HRH3, IL1A, IL2, IL6, NGF, PDYN, POMC, PREP, SIGMAR1, TAC1, TRH